Bacillus subtilis 168: enzymatic reactions outside pathways, EC 3.6

Source: BsubCyc

Reactions:
- ADP-D-ribose + H2O <=> AMP + D-ribofuranose 5-phosphate + 2 H+ (EC 3.6.1.53, 3.6.1.13; RXN0-1441)
   enzyme: ADP-ribose pyrophosphatase, encoded by nudF (BSU23610)
   enzyme: putative ADP-ribose pyrophosphatase, encoded by yjhB (BSU12190)
- di-trans,octa-cis-undecaprenyl diphosphate + H2O <=> H+ + di-trans,octa-cis-undecaprenyl phosphate + phosphate (EC 3.6.1.27; UNDECAPRENYL-DIPHOSPHATASE-RXN)
   enzyme: undecaprenyl pyrophosphate phosphatase, encoded by bcrC (BSU36530)
   enzyme: Undecaprenyl-diphosphatase, encoded by uppP (BSU31150)
- H2O + ATP => H+ + phosphate + ADP (EC 3.6.4.9; 3.6.4.9-RXN)
   enzyme: chaperonin, encoded by groES (BSU06020) + groEL (BSU06030)
- H2O + diphosphate => H+ + 2 phosphate (EC 3.6.1.1; INORGPYROPHOSPHAT-RXN)
   enzyme: inorganic pyrophosphatase, encoded by ppaC (BSU40550)
   enzyme: pyrophosphatase, encoded by ppaX (BSU34970); evidence: experimental, PMID 12359880
- XTP + H2O <=> H+ + XMP + diphosphate (EC 3.6.1.66; RXN0-1603)
   enzyme: inosine/xanthosine triphosphate pyrophosphatase (subunit A), encoded by ysnA (BSU28360)
- H2O + a nucleoside triphosphate => phosphate + a nucleoside diphosphate + H+ (EC 3.6.1.15; NUCLEOSIDE-TRIPHOSPHATASE-RXN)
   enzyme: nucleoside triphosphatase, encoded by ysnA (BSU28360); evidence: computational, PMID 22960854
   enzyme: nucleoside triphosphate phosphohydrolase, encoded by rppH (BSU30630)
- H2O + ATP => H+ + phosphate + ADP (EC 3.6.1.15, 3.6.1.3; ADENOSINETRIPHOSPHATASE-RXN)
   enzyme: ATPase, encoded by tsaE (BSU05910); evidence: experimental, PMID 19246765
   enzyme: flagellar-specific ATPase, encoded by fliI (BSU16240)
- dATP + H2O <=> H+ + dAMP + diphosphate (EC 3.6.1.19; RXN0-384)
   enzyme: putative pyrophosphohydrolase, encoded by yvdC (BSU34650)
- ATP + H2O <=> H+ + ADP + phosphate (EC 3.6.4.13; RXN-11109)
   enzyme: putative RNA helicase, encoded by ydcI (BSU04780)
- H2O + an acyl phosphate <=> phosphate + a carboxylate + H+ (EC 3.6.1.7; ACYLPHOSPHATASE-RXN)
   enzyme: acylphosphatase, encoded by yflL (BSU07640); evidence: experimental, PMID 20447399. Note: The KM value was determined for benzoylphosphate [PMID 20447399].
- a nucleoside triphosphate + H2O => a nucleoside 5'-monophosphate + diphosphate + H+ (EC 3.6.1.19; 3.6.1.19-RXN)
   enzyme: putative NTP pyrophosphohydrolase, encoded by mutT (BSU04330)
- GTP + H2O => H+ + GDP + phosphate (EC 3.6.5.1, 3.6.5.2, 3.6.5.3, 3.6.5.4, 3.6.5.5, 3.6.5.6, 3.6.1.15; RXN0-5462)
   enzyme: GTPase, encoded by dynA (BSU22030); evidence: experimental, PMID 21205012
   enzyme: GTPase, encoded by bipA (BSU14770)
